References for The Naphthalene Diimine Chloride Channel (NDCC) Family (TC 1.D.302)

Ling, Q.H., Y. Fu, Z.C. Lou, B. Yue, C. Guo, X. Hu, W. Lu, L. Hu, W. Wang, M. Zhang, H.B. Yang, and L. Xu. (2024). Naphthalene Diimide-Based Metallacage as an Artificial Ion Channel for Chloride Ion Transport. Adv Sci (Weinh) 11: e2308181.